Organism: Homo sapiens

Regulation collected from pathway and interaction resources:
[this gene product] ([this gene product]) activates [this gene product] [HPRD, PhosphoSite, SIGNOR, iPTMnet; PMID 11864968]
AR (Androgen receptor) regulates transcription of [this gene product] [HTRIdb; PMID 20610535]
Phosphorylation at Thr162 by [this gene product] [HPRD, KEA, PhosphoSite, SIGNOR; PMID 11864968]
Binding partners, no direction known: ABL1 [DOMINO, SPIKE; PMID 17474147]; FYN [DOMINO, SPIKE; PMID 17474147]; NCK1 [DOMINO, SPIKE; PMID 17474147]; NUDCD2 [HINT, IntAct, Lit-BM-17; PMID 32707033, 25036637, 26638075]

Intercellular roles and location: intracellular, receptor

Target: NEK8
Identifier: Q86SG6
Protein name: Serine/threonine-protein kinase Nek8